# The Putative Arabinosyltransferase B (AraTB) Family (TC 9.B.364)

Transporter Classification Database family. Class 9: Incompletely Characterized Transport Systems; subclass 9.B: Putative transport proteins.

The Putative Arabinosyltransferase B (AraTB) Family These proteins are large (~1100 aas with about 12 - 15 TMSs. 9.B.364.1.1 has 1083 aas and 13 putative TMSs in a 1 (N-terminus) + 12 TMS arrangement followed by a hydrophilic domain. This may be the general topology for the members of this family. The arabinosyltransferases EmbA, EmbB, and EmbC (TC# 9.B.364.1.5) are involved in Mycobacterium tuberculosis cell wall synthesis and are recognized as targets for the anti-tuberculosis drug ethambutol. Zhang et al. 2020 determined cryo-EM and x-ray crystal structures of the mycobacterial EmbA-EmbB and EmbC-EmbC complexes in the presence of their glycosyl donor and acceptor substrates and with ethambutol. These structures show how the donor and acceptor substrates bind in the active site and how ethambutol inhibits arabinosyltransferases by binding to the same site as both substrates in EmbB and EmbC. Most drug-resistant mutations are located near the ethambutol binding site.